Pathway figure: Applications of RNA-guided Cas9
Paper: CRISPR-Cas in Streptococcus pyogenes. Anaïs Le Rhun, et al. RNA Biol. 2019 Apr;16(4):380-389. PMC6546361, F4

Caption: Applications of RNA-guided Cas9. Cas9 (in blue) from S. pyogenes and the guide RNAs have been engineered and repurposed for a variety of biotechnological applications. The construction of the sgRNA (in red), which mimics the tracRNA:crRNA mature duplex, allows targeting of Cas9 to the desired sequence simply by changing the sequence that corresponds to the spacer (yellow). Using the wild type (WT) Cas9 allows generating double strand breaks (DSBs) in virtually any desired sequence (as long as it is adjacent to the NGG PAM, in green). If, instead of the WT Cas9, a mutant in one of the nuclease domains is used (nickase Cas9 or nCas9), a nick will be generated on the target DNA. A D10A substitution inactivates the RuvC domain while a H840A mutation inactivates the HNH domain, in both cases without affecting its affinity for DNA (domain inactivation is represented by the stop sign on the scissors). Using paired nCas9 (two D10A nCas) to create two nicks instead of a DSB improves the specificity. Inactivating both nuclease domains generates a dead Cas9 (dCas9), which specifically binds to the target DNA without affecting its integrity. Genome editing. DSBs or nicks produced by Cas9 at specific sites can be repaired by the non-homologous end-joining (NHEJ) or the homology-directed repair (HDR) systems. While the NHEJ pathway generates an insertion and/or deletion, HDR leads to the replacement of the specific sequence with a sequence from the DNA donor template. Targeting Cas9 to a gene of interest can be used to generate deletion mutants or to replace one gene with, for example, a different allele. Gene regulation. Catalytically inactive dCas9 can be fused to various effector domains like: 1. A transcriptional activation domain (green) or a transcriptional repression domain (red) to control the transcription of target genes or 2. epigenetic effectors (in purple) to regulate epigenetic modifications (e.g. DNA methylation, histone modifications) of the target loci. Imaging. dCas9 can also be fused with the Green Fluorescent Protein (GFP in green) to allow the visualization of specific loci in cells. Genome screening. Eukaryotic cells expressing Cas9 are first infected with a sgRNA library. Each cell will contain one sgRNA targeting a specific sequence (each color corresponds to a different spacer). The cells are then treated with a particular drug or compound and sgRNAs of the survivor cells are sequenced and compared to the ones of the initial population. The cells where a sgRNA targets an essential gene for survival, under the studied condition, are killed by the specific Cas9 DNA cleavage. This leads to the identification of genes that are indispensable for survival in the response to a certain challenge.
